Meglumine gadopentetate (JAN)
KEGG drug D09795

[Properties]
  Formula: C14H20N3O10. C7H17NO5. Gd
  Exact mass: 743.1497
  Mol weight: 742.79

[Efficacy]
  Diagnostic aid (contrast medium)

[Classification]
  Anatomical Therapeutic Chemical (ATC) classification > V VARIOUS > V08 CONTRAST MEDIA > V08C MAGNETIC RESONANCE IMAGING CONTRAST MEDIA > V08CA Paramagnetic contrast media > V08CA01 Gadopentetic acid

[Comment]
  ATC code: V08CA01
  Chemical structure group: DG01182

[Cross-references]
  PubChem: 124490535
  LigandBox: D09795
